WDR75 (WD repeat domain 75)
Signalling relations curated in SPIKE. Organism: Homo sapiens.

- Upstream: MYC activates (+) WDR75 by transcription regulation. MYC putative target genes [Zeller 2006, PMID 17093053]